Disease: Hepatic angiosarcoma
KEGG disease H01557
Category: Cancer

Angiosarcoma represents 1 to 2% of soft tissue tumors. It originates from endothelial cells of small blood vessels and may affect a variety of organs, including the retroperitoneum, skeletal muscle, subcutis, liver, heart and breast. Primary hepatic angiosarcomas (HAS) are much rare tumors, with worse prognosis compared with other angiosarcomas. HAS has been found to be caused by occupational exposure to vinyl chloride (VC) monomer since 1970, and the number of VC-associated HAS cases reported up to the end of 1998 was 197 worldwide. Exposure of VC connects with a series of mechanistic events leading to carcinogenic outcome; mutations of K-ras and p53 are also detected.

Genes
* TP53 (mutation) (tumor protein p53)
* KRAS-2 (mutation) (KRAS proto-oncogene, GTPase)

Parent group
* Solid tumor

Classification
* Human diseases in ICD-11 classification > 02 Neoplasms > Malignant neoplasms, except primary neoplasms of lymphoid, haematopoietic, central nervous system or related tissues > Malignant neoplasms, stated or presumed to be primary, of specified sites, except of lymphoid, haematopoietic, central nervous system or related tissues > Malignant mesenchymal neoplasms > 2B56  Angiosarcoma, primary site

Cross-references
* ICD-11: 2B56.3
* MeSH: D006394

References
* Chaudhary P et al. Primary hepatic angiosarcoma. Eur J Surg Oncol 41:1137-43 (2015) PMID:26008857 [description, gene, carcinogen, marker, drug]
* Zheng YW et al. Primary hepatic angiosarcoma and potential treatment options. J Gastroenterol Hepatol 29:906-11 (2014) PMID:24372769 [description, gene, carcinogen, marker, drug]
* Young RJ et al. Angiosarcoma. Lancet Oncol 11:983-91 (2010) PMID:20537949 [description, gene, carcinogen, marker, drug]
* Asmane I et al. Adriamycin, cisplatin, ifosfamide and paclitaxel combination as front-line chemotherapy for locally advanced and metastatic angiosarcoma. Analysis of three case reports and review of the literature. Anticancer Res 28:3041-5 (2008) PMID:19031953 [marker, drug]
* Wang ZB et al. Transcription factor ERG is a specific and sensitive diagnostic marker for hepatic angiosarcoma. World J Gastroenterol 20:3672-9 (2014) PMID:24707153 [marker]
